Kinetic measurements of one enzymatic reaction
Nicotiana rustica: [ribulose-bisphosphate carboxylase]-lysine N-methyltransferase (EC 2.1.1.127). Source: Partial Purification and Characterization of Ribulose-1,5-bisphosphate Carboxylase/Oxygenase Large Subunit epsilonN-Methyltransferase (PMID 16668531).
  - forward direction; tissue leaf; cofactor Mg2+; rate law Michaelis-Menten; pH 8, 30 °C; Km([Ribulose-1,5-bisphosphate-carboxylase]-lysine) 1.77e-05 M, concentration([Ribulose-1,5-bisphosphate-carboxylase]-lysine) 0 to 4e-05 M, Vmax 1.173e-08 mol s^-1 g^-1, concentration(unknown compound) 0.005 to 0.1 mg/ml, concentration(Mg2+) 0.002 M
  - forward direction; cofactor Mg2+; rate law Michaelis-Menten; pH 8, 30 °C; concentration(S-Adenosyl-L-methionine) 0 to 6e-05 M, Vmax 8.033e-09 mol s^-1 g^-1, concentration(unknown compound) 0.005 to 0.1 mg/ml, Km(S-Adenosyl-L-methionine) 1e-05 M, concentration(Mg2+) 0.002 M
Pisum sativum: [ribulose-bisphosphate carboxylase]-lysine N-methyltransferase (EC 2.1.1.127), RBCMT (Q43088). Source: Structure and catalytic mechanism of a SET domain protein methyltransferase (PMID 12372303).
  - forward direction
  values for mutant residues 46-482, pH 8.0, 30.0 °C: Km([Ribulose-1,5-bisphosphate-carboxylase]-lysine) 1.4e-06 M, Km(S-Adenosyl-L-methionine) 6e-06 M, kcat([Ribulose-1,5-bisphosphate-carboxylase]-lysine) 0.038 s^-1, kcat(S-Adenosyl-L-methionine) 0.047 s^-1
  values for mutant residues 46-482 E281Q, pH 8.0, 30.0 °C: Km([Ribulose-1,5-bisphosphate-carboxylase]-lysine) 3e-06 M, Km(S-Adenosyl-L-methionine) 4.1e-06 M, kcat([Ribulose-1,5-bisphosphate-carboxylase]-lysine) 0.003 s^-1, kcat(S-Adenosyl-L-methionine) 0.002 s^-1

Reaction: S-Adenosyl-L-methionine + [Ribulose-1,5-bisphosphate-carboxylase]-lysine <-> S-Adenosyl-L-homocysteine + [Ribulose-1,5-bisphosphate-carboxylase]-N6-methyl-L-lysine (SABIO-RK)